NsrR regulon
Vibrio angustum S14, RegPrecise 3

Biological process: Nitrosative stress response
Effector: Nitric oxide
Regulator family: Rrf2
Regulator locus tag: VAS14_18794
Regulog: NsrR - Vibrionales
Regulator type: Transcription factor
Regulation mode: repressor
Size: 5 genes in 5 operons
Method: comparative genomics reconstruction; positions are relative to the first gene's start codon

Regulated operons:
Operon norR2
  Site: CATTCATATGAAATACATC at -118 (score 5.1)
  norR2 (VAS14_14734): Sigma-54 dependent nitrosative stress transcriptional regulator NorR
Operon aox
  Site: CATGTATTATTAATAAATG at -42 (score 5.5)
  aox (VAS14_04708): Alternative oxidase 2, mitochondrial precursor (EC 1.-.-.-)
Operon nsrR
  Site: GATGTATTTGTAATATATG at -88 (score 5.3)
  nsrR (VAS14_18794): Nitrite-sensitive transcriptional repressor NsrR
Operon nnrS
  Site: CATGTATAATTAATGCATG at -37 (score 5.7)
  nnrS (VAS14_11974): NnrS protein involved in response to NO
Operon hmp
  Site: CATATATTACAAATACATC at -33 (score 5.3)
  hmp (VAS14_18799): Flavohemoprotein (Hemoglobin-like protein) (Flavohemoglobin) (Nitric oxide dioxygenase) (EC 1.14.12.17)
